# RPRD1A (regulation of nuclear pre-mRNA domain containing 1A)

Organism: Homo sapiens
Source: CollecTRI2
Regulator class: candidate transcription cofactor
Content: signed links from curated resources and from text mining of abstracts (ExTRI2); counts in brackets are statements of an increase or a decrease

Repressed targets (4):
- MMP9 (matrix metallopeptidase 9): ExTRI2; PMID 22580456
- CCND1 (cyclin D1): ExTRI2 (1 up, 1 down); PMID 20739273, 12470661
- MYC (MYC proto-oncogene, bHLH transcription factor): ExTRI2 (1 up, 1 down); PMID 20739273, 25697359
- CTSB (cathepsin B): ExTRI2; PMID 22580456
